Schematic representation of the proposed mechanism of circLARP4 in GC cells
Circular RNA_LARP4 inhibits cell proliferation and invasion of gastric cancer by sponging miR-424-5p and regulating LATS1 expression. Jing Zhang, et al. Mol Cancer. 2017;16:151. PMC5594516, Fig. 9

Schematic representation of the proposed mechanism of circLARP4 in GC cells. circLARP4 acted as a miR-424 sponge to regulate the miR-424/LATS1/YAP pathway in GC cells. Decreased circLARP4 expression in GC increased the activity of miR-424, which downregulated the expression of LATS1 and upregulated LATS1 downstream effector, thereby promoting gastric tumorigenesis and progression

Possible Homo sapiens genes, matched automatically to the figure's text: GC, LARP4, AGO2, LATS1
